MNXR194019: reaction in the MetaNetX namespace

Reaction: PMF (MNXM01) [side 1] + alpha-D-Man-(1->2)-alpha-D-Man-(1->2)-beta-D-Man-(1->3)-alpha-D-GalNAc-diphospho-ditrans,octacis-undecaprenol (MNXM1132617) [side 2] = PMF (MNXM01) [side 2] + alpha-D-Man-(1->2)-alpha-D-Man-(1->2)-beta-D-Man-(1->3)-alpha-D-GalNAc-diphospho-ditrans,octacis-undecaprenol (MNXM1132617) [side 1]
Mass and charge balanced. Transport between compartments.
EC numbers: 7.5.99.a

The same reaction in each source database:
- MetaCyc TRANS-RXN-439: alpha-D-Man-(1->2)-alpha-D-Man-(1->2)-beta-D-Man-(1->3)-alpha-D-GalNAc-diphospho-ditrans,octacis-undecaprenol [inside] + H+ [outside] => alpha-D-Man-(1->2)-alpha-D-Man-(1->2)-beta-D-Man-(1->3)-alpha-D-GalNAc-diphospho-ditrans,octacis-undecaprenol [outside] + H+ [inside]
